Organism: Shewanella baltica (strain OS155 / ATCC BAA-1091)

Sub-pathway: CTP from cytidine
Step 1 of 3: Uridine kinase, gene udk (Sbal_2463), UniProt A3D5E3, EC 2.7.1.48
  uridine + ATP = UMP + ADP + H(+) [RHEA:16825]
  cytidine + ATP = CMP + ADP + H(+) [RHEA:24674]
  Location: Cytoplasm
  Evidence for the pathway: by sequence model

Pathway: CTP biosynthesis via salvage pathway (pyrimidine metabolism) in Shewanella baltica (strain OS155 / ATCC BAA-1091).
